# LRRC47
Organism: Homo sapiens
Identifier: Q8N1G4
Protein name: Leucine-rich repeat-containing protein 47

Regulation collected from pathway and interaction resources:
- ESR2 (Estrogen receptor beta) regulates transcription of LRRC47 [PAZAR; PMID 21235772]
- SMARCA4 (SWI/SNF-related matrix-associated actin-dependent regulator of chromatin subfamily A member 4) regulates transcription of LRRC47 [PAZAR; PMID 19505939]

Intercellular roles and location: intracellular